Organism: Homo sapiens

Regulation collected from pathway and interaction resources:
- MMP1 (Interstitial collagenase) inhibits [this gene product] [HPRD, SIGNOR; PMID 8609233, 17318226]
- MMP13 (Collagenase 3) inhibits [this gene product] [ACSN, HPRD, SIGNOR; PMID 21900405, 8609233]
- TGFB1 (Transforming growth factor beta-1 proprotein) inhibits [this gene product] [HPRD, SPIKE, Wang; PMID 10085302, 16189514]
- DDR1 (Epithelial discoidin domain-containing receptor 1) acts on [this gene product] [HPRD, PhosphoPoint; PMID 9659900]
- MATN1 (Matrilin-1) acts on [this gene product] [Cellinker, HPRD; PMID 10196235]
- SOX9 (Transcription factor SOX-9) activates (majority of sources) or inhibits [this gene product] [ExTRI, GEREDB, GOA, NTNU.Curated, Pavlidis2021, SIGNOR, TRRUST, DoRothEA confidence D; PMID 10825206, 10980415, 12713737, 12732631, 12935820, 15623506, 18390577, 18636947, 18677406, 18759300, 20039424, 20529846, 20940257, 21069261, 21853455, 22110751, 24191021, 24344131, 9121483, 9171829, 9264261]
- SP1 (Transcription factor Sp1) activates (majority of sources) or inhibits [this gene product] [ExTRI, NTNU.Curated, RegNetwork, TRED, TRRUST, DoRothEA confidence A; PMID 11447232, 12637574, 12888570, 16650379, 18044710, 18065760]
- SOX5 (Transcription factor SOX-5) induces transcription of [this gene product] [ExTRI, GEREDB, NTNU.Curated, SIGNOR; PMID 10980415, 16465043, 18390577, 20181744, 9755172]
- SOX6 (Transcription factor SOX-6) induces transcription of [this gene product] [GEREDB, SIGNOR; PMID 10980415, 16465043, 20181744, 9755172]
- SP3 (Transcription factor Sp3) inhibits (majority of sources) or activates [this gene product] [ExTRI, NTNU.Curated, RegNetwork, TRED, TRRUST, DoRothEA confidence A; PMID 11447232, 12888570, 18065760]
- EGR1 (Early growth response protein 1) represses transcription of [this gene product] [ExTRI, PAZAR, RegNetwork, TFactS, TRED, DoRothEA confidence A; PMID 12637574, 18044710]
- NFKB1 (Nuclear factor NF-kappa-B p105 subunit) activates (majority of sources) or inhibits [this gene product] [TFactS, TRRUST, DoRothEA confidence D; PMID 16409866, 19022820]
- RUNX2 (Runt-related transcription factor 2) induces transcription of [this gene product] [GEREDB, SIGNOR; PMID 11331591, 16029574]
- ZNF219 (Zinc finger protein 219) induces transcription of [this gene product] [ExTRI, GEREDB, NTNU.Curated; PMID 20940257, 24155663]
- CEBPA (CCAAT/enhancer-binding protein alpha) represses transcription of [this gene product] [TFactS; PMID 18438857]
- ETS1 (Protein C-ets-1) induces transcription of [this gene product] [ExTRI, NTNU.Curated, PAZAR, DoRothEA confidence D; PMID 18044710]
- HES1 (Transcription factor HES-1) represses transcription of [this gene product] [ExTRI, GEREDB, HTRI, HTRIdb, DoRothEA confidence D; PMID 18759300]
- HEY1 (Hairy/enhancer-of-split related with YRPW motif protein 1) represses transcription of [this gene product] [ExTRI, GEREDB, HTRI, HTRIdb, DoRothEA confidence D; PMID 18759300]
- KAT5 (Histone acetyltransferase KAT5) induces transcription of [this gene product] [ExTRI, Pavlidis2021; PMID 18390577]
- LEF1 (Lymphoid enhancer-binding factor 1) induces transcription of [this gene product] [Pavlidis2021; PMID 22815835]
- MEF2C (Myocyte-specific enhancer factor 2C) induces transcription of [this gene product] [Pavlidis2021; PMID 21652706]
- NOTCH1 (Neurogenic locus notch homolog protein 1) induces transcription of [this gene product] [GOA; PMID 22110751]
- RELA (Transcription factor p65) represses transcription of [this gene product] [JASPAR, TRRUST, DoRothEA confidence A; PMID 19022820]
- SCX (Basic helix-loop-helix transcription factor scleraxis) induces transcription of [this gene product] [GOA; PMID 19828133]
- ZEB1 (Zinc finger E-box-binding homeobox 1) represses transcription of [this gene product] [ExTRI, GEREDB, NTNU.Curated; PMID 10652357]
- hsa-miR-29a-3p targets the mRNA of [this gene product] [miRecords; PMID 21665270]
- hsa-miR-29b targets the mRNA of [this gene product] [miRecords; PMID 21665270]
- Cleavage at Gly906 by MMP1 [SIGNOR; PMID 8609233]; MMP13 [SIGNOR; PMID 8609233]
- Binding partners, no direction known: ANXA5 [HPRD, SPIKE; PMID 1397263, 16189514]; CHAD [HPRD, SPIKE; PMID 11445564, 16189514]; COCH [DOMINO, SPIKE; PMID 19013156]; [this gene product] [HINT, HPRD; PMID 28584056, 30464261, 8660302]; COL9A1 [BioGRID, HINT; PMID 11724554, 33961781]; COL9A3 [HPRD, SPIKE; PMID 11724554, 16189514]; FGF7 [HPRD, SPIKE; PMID 11973338, 16189514]; LOXL4 [HPRD, SPIKE; PMID 11292829, 16189514]; PRELP [HPRD, SPIKE; PMID 11847210, 16189514]; SPARC [HPRD, SPIKE; PMID 2745554, 16189514]; TGFBI [HPRD, SPIKE; PMID 9061001, 16189514]

Intercellular roles and location: adhesion, ecm, extracellular, intracellular, ligand regulator, matrix adhesion, secreted

Target: COL2A1
Identifier: P02458
Protein name: Collagen alpha-1(II) chain